Organism: Escherichia coli K-12
Assembly: Heteropentamer

Components:
1. hisP (Histidine/lysine/arginine/ornithine transport ATP-binding protein HisP, UniProt P07109), 2 copies
2. hisJ (Histidine-binding periplasmic protein, UniProt P0AEU0), 1 copy
3. hisM (Histidine/lysine/arginine/ornithine transport system permease protein HisM, UniProt P0AEU3), 1 copy
4. hisQ (Histidine/lysine/arginine/ornithine transport system permease protein HisQ, UniProt P52094), 1 copy

Ligands: L-histidine (CHEBI:15971); Polar amino acid (CHEBI:26167)
EC: 3.6.3
Evidence: biological system reconstruction evidence based on inference from background scientific knowledge used in manual assertion (ECO:0005547)
References: PMID 18634750, PMID 8801422

Complex: Histidine ABC transporter complex
Complex Portal accession: CPX-4328
Also called: HisJQMP complex

High-affinity polar amino acid transporter, in particular linked to the import of histidine but also binds arginine, ornithine and lysine.. Member of the ATP-binding cassette (ABC) transporter family, prokaryote-type (PK-type) subfamily.

Properties: ATP-binding cassette (ABC) transporters are integral membrane proteins that actively transport molecules across the lipid membrane against a concentration gradient, using the energy derived from the hydrolysis of ATP. ABC transporters are composed of two transmembrane domains (TMDs) which are the integral membrane proteins and two nucleotide binding domain (NBDs) proteins associated with the TMDs on one side of the membrane. The TMDs form the transport channel and consist of several membrane-spanning alpha-helices. The NBDs bind and hydrolyse ATP. ATP binding induces conformational changes in the NBDs, forcing them into closer contact and forming the characteristic nucleotide sandwich dimer. This then causes a conformational change in the TMDs which results in the opening of the transport channel. The PK-type ABC transporters are importers that require additional periplasmic binding proteins to recruit substrates from the extracellular space and deliver them to the core transporter. Typically each component in PK-type ABC transporters is a separate protein, arising from an individual gene in an operon coding for the complete transporter.

Gene Ontology: membrane (GO:0016020); ATPase-coupled polar amino acid-transporter activity (GO:0015426); ATP binding (GO:0005524); high-affinity L-histidine transmembrane transporter activity (GO:0005291); L-histidine import across plasma membrane (GO:1903810); ATP-binding cassette (ABC) transporter complex, substrate-binding subunit-containing (GO:0055052)